mevalonate
Metabolism Regulation Maps. Organism: Homo sapiens.

Reactions and influences:
1. CaM:Ca2+ + CaMKKbeta => CaMKKbeta:CaM:Ca2+
2. AMPKalpha:AMPKgamma:AMPKbeta => AMPKalpha {phosphorylated}:AMPKbeta:AMPKgamma (stimulated by AMP; catalysed by CaMKKbeta:CaM:Ca2+ or STRAD:LKB1:MO25)
3. 2xHMGCR => 2xHMGCR {phosphorylated} (catalysed by AMPKalpha {phosphorylated}:AMPKbeta:AMPKgamma)
4. AMPKalpha {phosphorylated}:AMPKbeta:AMPKgamma => AMPKalpha:AMPKgamma:AMPKbeta (inhibited by AMP; catalysed by PP2AC:PP2ARA:PP2ARB or PP2C)
5. 2xHMGCR {phosphorylated} => 2xHMGCR (catalysed by PP2AC:PP2ARA:PP2ARB)
6. HMG-CoA => mevalonate (catalysed by 2xHMGCR)
7. STRAD + MO25 + LKB1 => STRAD:LKB1:MO25
8. CaM + Ca2+ => CaM:Ca2+
9. AMPKbeta + AMPKgamma + AMPKalpha => AMPKalpha:AMPKgamma:AMPKbeta
10. acetyl-CoA => acetoacetyl-CoA (catalysed by 2xACAT2)
11. acetyl-CoA + acetoacetyl-CoA => HMG-CoA (catalysed by HMGCS1)
12. PP2ARA + PP2AC => PP2AC:PP2ARA
13. PP2AC:PP2ARA + PP2ARB => PP2AC:PP2ARA:PP2ARB

Genes: CAMKK2, CALM1, CALM2, CALM3, PRKAA1, PRKAA2, PRKAB1, PRKAB2, PRKAG1, PRKAG2, PRKAG3, STRADA, STRADB, STK11, CAB39, CAB39L, PPP2CA, PPP2CB, PPP2R1A, PPP2R1B, PPP2R2A, PPP2R2B, HMGCR, ACAT2, HMGCS1, PPM1A, PPM1B

Small molecules and drugs: Ca2+, acetyl-CoA, acetoacetyl-CoA, HMG-CoA, mevalonate, AMP